Target: CASC2
Organism: Homo sapiens
Identifier: Q8IU53
Protein name: Protein CASC2, isoforms 1/2

Regulation collected from pathway and interaction resources:
- FOXP3 (Forkhead box protein P3) regulates transcription of CASC2 [HTRIdb; PMID 20554955]
- hsa-miR-152-3p targets the mRNA of CASC2 [miRTarBase; PMID 34165388]
- hsa-miR-21 targets the mRNA of CASC2 [miRTarBase, ncRDeathDB; PMID 25446261]
- hsa-miR-21* targets the mRNA of CASC2 [ncRDeathDB; PMID 25446261]
- hsa-miR-27b* targets the mRNA of CASC2 [miRTarBase; PMID 33174006]